Organism: Homo sapiens

Regulation collected from pathway and interaction resources:
- MYC (Myc proto-oncogene protein) activates [this gene product] [SPIKE; PMID 17093053]
- AR (Androgen receptor) regulates transcription of [this gene product] [HTRIdb, JASPAR, ReMap, DoRothEA confidence C; PMID 20610535]
- hsa-miR-96 targets the mRNA of [this gene product] [miRTarBase; PMID 34338998]

Intercellular roles and location: intracellular

Target: ARHGAP6
Identifier: O43182
Protein name: Rho GTPase-activating protein 6